Candidate Homo sapiens genes, from OCR of the figure and alias matching: ACACA, BMS1, ACACB, MDH1, HSD17B12, BRCA2, FANCD2, PSEN1, HADH

Caption: Analysis of differential gene expression in the fatty acid biosynthesis pathway. ACC, Acetyl-CoA carboxylase 1/2; AT, Acyltransferase; FAT, Fatty acyl-ACP thioesterase; KAS, β-ketoacyl-ACP synthase; ENR, Enoyl-ACP reductase; FAD, Fatty acid desaturation
Paper: Integrative Transcriptomics Reveals Regulatory Networks Underlying Fatty Acid and Lacquer Wax Formation in Fruit of Toxicodendron vernicifluum. Shasha Li, et al. Plants (Basel). 2026 Jan;15(1). PMC12787846, F4
Pathway figure: Analysis of differential gene expression in the fatty acid biosynthesis pathway
